References for The (Bacillus Phage SPP1) Portal Protein 7 (PPP7) Family (TC 1.W.7)
============================================================

Lebedev, A.A., M.H. Krause, A.L. Isidro, A.A. Vagin, E.V. Orlova, J. Turner, E.J. Dodson, P. Tavares, and A.A. Antson. (2007). Structural framework for DNA translocation via the viral portal protein. EMBO. J. 26: 1984-1994.
Morelli, G., C. Fisseau, B. Behrens, T.A. Trautner, J. Luh, S.W. Ratcliff, D.P. Allison, and A.T. Ganesan. (1979). The genome of B. subtilis phage SSP1: the topology of DNA molecules. Mol. Gen. Genet. 168: 153-161.